Cbl (MGI:MGI:88279)
GO-CAM causal activity model. Organism: Mus musculus.

Annotated activities:
- Cbl acts causally upstream of or within regulation of Rap protein signal transduction [mutant phenotype: PMID 12671687]
- Cbl has protein binding; input Zap70 [physical interaction: PMID 8551236]
- Cbl has protein binding; input Flot1; occurs in cell of skeletal muscle [physical interaction: PMID 16455755]
- Cbl has protein binding; input Fyn [physical interaction: PMID 8551236]
- Cbl has protein binding; input Sh3kbp1 [physical interaction: PMID 11152963]